Dmap1 (MGI:MGI:1913483)
Organism: Mus musculus
Type: Gene Ontology causal activity model

Annotated activities:
- Dmap1 acts causally upstream of or within negative regulation of transcription by RNA polymerase II [PMID 10888872]
- Dmap1 has protein binding; input Tsg101 [PMID 10888872]
- Dmap1 has protein binding; input Dnmt1 [PMID 10888872]
- Dmap1 has transcription corepressor activity [PMID 10888872]
Other statements:
- Dmap1 (located in replication fork) [PMID 10888872]